Organism: Bartonella tribocorum (strain DSM 28219 / CCUG 45778 / CIP 105476 / IBS 506)

Sub-pathway: phosphatidylethanolamine from CDP-diacylglycerol
Step 2 of 2: Phosphatidylserine decarboxylase proenzyme, gene psd (BT_0803), UniProt A9IRR6, EC 4.1.1.65
  a 1,2-diacyl-sn-glycero-3-phospho-L-serine + H(+) = a 1,2-diacyl-sn-glycero-3-phosphoethanolamine + CO2 [RHEA:20828]
  Cofactors: pyruvate
  Location: Cell membrane; Peripheral membrane protein
  Function: Catalyzes the formation of phosphatidylethanolamine (PtdEtn) from phosphatidylserine (PtdSer).
  Evidence for the pathway: by sequence model

Pathway: phosphatidylethanolamine biosynthesis (phospholipid metabolism) in Bartonella tribocorum (strain DSM 28219 / CCUG 45778 / CIP 105476 / IBS 506).
